Organism: Geobacillus kaustophilus (strain HTA426)

Member: Acyl carrier protein, gene acpP (GK1191), UniProt Q5L0Q4
  Location: Cytoplasm
  Function: Carrier of the growing fatty acid chain in fatty acid biosynthesis.
  Evidence for the pathway: by sequence model
Member: Beta-ketoacyl-[acyl-carrier-protein] synthase III, gene fabH (GK0804), UniProt Q5L1U1, EC 2.3.1.180
  malonyl-[ACP] + acetyl-CoA + H(+) = 3-oxobutanoyl-[ACP] + CO2 + CoA [RHEA:12080]
  Location: Cytoplasm
  Evidence for the pathway: by sequence model

Pathway: fatty acid biosynthesis (lipid metabolism) in Geobacillus kaustophilus (strain HTA426).
